Pathway figure: Mechanisms for autophagy modulation by isoprenoid biosynthetic pathway inhibitors in multiple myeloma cells
Paper: Mechanisms for autophagy modulation by isoprenoid biosynthetic pathway inhibitors in multiple myeloma cells. Kaitlyn M. Dykstra, et al. Oncotarget. 2015 Dec 8;6(39):41535-41549. PMC4747172, F1

Caption: Relevant enzymes and specific inhibitors are shown. Abbreviations: farnesyl pyrophosphate (FPP), geranylgeranyl pyrophosphate (GGPP), lovastatin (Lov), squalene synthase (SS), zaragozic acid (ZA).
